Category: FAM47
Organism: Homo sapiens
Source: UniProt family, family

Members (5):
FAM47A, FAM47B, FAM47C, FAM47DP, FAM47E